Candidate Homo sapiens genes, from OCR of the figure and alias matching: TLR2, CD14, MYD88, MFHAS1, TNF

Caption: . Model of the effect of MFHAS1 on TLR2 signaling pathway in response to TLR2 stimulation for 6–24 h.
Paper: MFHAS1 Is Associated with Sepsis and Stimulates TLR2/NF-κB Signaling Pathway Following Negative Regulation. Jing Zhong, et al. PLoS One. 2015;10(11):e0143662. PMC4658032, Fig 8
Pathway figure: MFHAS1 Is Associated with Sepsis and Stimulates TLR2/NFKB Signaling Pathway Following Negative Regulation
